Osthenol <=> (+)-Columbianetin
KEGG reaction R12839

Equation
Osthenol <=> (+)-Columbianetin

Compounds
- Osthenol (C18080, C14H14O3)
- (+)-Columbianetin (C19707, C14H14O4)

Pathways
- Biosynthesis of various plant secondary metabolites (map00999)
- Biosynthesis of secondary metabolites (map01110)

Comment
- unclear reaction

References
- Larbat R et al. Molecular cloning and functional characterization of psoralen synthase, the first committed monooxygenase of furanocoumarin biosynthesis. J Biol Chem 282:542-54 (2007) PMID:17068340
